An enzyme

Reaction:
  4-methyl-2-oxopentanoate + malonyl-[acp] + a [lipoyl-carrier protein]-N6-[(R)-lipoyl]-L-lysine = 5-methyl-3-oxohexanoyl-[acp] + a [lipoyl-carrier protein]-N6-[(R)-dihydrolipoyl]-L-lysine + 2 CO2 (overall reaction)
  (1a) 4-methyl-2-oxopentanoate + a [lipoyl-carrier protein]-N6-[(R)-lipoyl]-L-lysine = a [lipoyl-carrier protein]-N6-[(3-methyl-2-oxobutanoyl)-(R)-lipoyl]-L-lysine + CO2
  (1b) a [lipoyl-carrier protein]-N6-[(3-methyl-2-oxobutanoyl)-(R)-lipoyl]-L-lysine + malonyl-[acp] = 5-methyl-3-oxohexanoyl-[acp] + a [lipoyl-carrier protein]-N6-[(R)-dihydrolipoyl]-L-lysine + CO2

Reactions in KEGG:
  4-Methyl-2-oxopentanoate + Malonyl-[acyl-carrier protein] + Protein N6-(lipoyl)lysine <=> 5-Methyl-3-oxohexanoyl-[acyl-carrier-protein] + [Protein]-N6-[(R)-dihydrolipoyl]-L-lysine + 2 CO2 (R13437)

Substrates:
  4-methyl-2-oxopentanoate; malonyl-[acp]; [lipoyl-carrier protein]-N6-[(R)-lipoyl]-L-lysine; [lipoyl-carrier protein]-N6-[(3-methyl-2-oxobutanoyl)-(R)-lipoyl]-L-lysine

Products:
  5-methyl-3-oxohexanoyl-[acp]; [lipoyl-carrier protein]-N6-[(R)-dihydrolipoyl]-L-lysine; CO2; [lipoyl-carrier protein]-N6-[(3-methyl-2-oxobutanoyl)-(R)-lipoyl]-L-lysine

Name of this enzyme: branched-chain 2-oxoacid:malonyl-[acyl-carrier protein] acyltransferase
EC 2.3.1.328
Class: Transferases > Acyltransferases > Transferring groups other than aminoacyl groups
Systematic name: branched-chain 2-oxoacid:malonyl-[acyl-carrier protein] acyltransferase
Also called: nasB (gene name)

Comment:
  The enzyme, characterized from an environmental DNA sample and expressed in Paraburkholderia graminis, is a complex enzyme whose purpose is to divert branched-chain 2-oxo acids to production of branched-chain N-acyl amino acids by producing branched 3-oxoacyl-[acp] molecules. NasB accepts branched-chain 2-oxoacids such as 4-methyl-2-oxopentanoate, and catalyses a decarboxylative transfer to a thiamine diphosphate cofactor, followed by a transfer to a lipoyl cofactor, and finally a second decarboxylative transfer to the malonyl-[acp] acceptor. The products, such as 5-methyl-3-oxohexanoyl-[acp], can be extended by the fatty acid synthase system to form branched long-chain fatty-acyl-[acp] molecules, which serve as substrates for EC 2.3.1.327, long-chain acyl-[acp]:L-phenylalanine N-acyltransferase (NasA). During the reaction the lipoyl cofactor is reduced to dihydrolipoyl, which must be oxidized back to lipoyl by an unknown enzyme.

Orthologs:
  branched-chain 2-oxoacid:malonyl-[acyl-carrier protein] acyltransferase (nasB, K27986)

History:
  EC 2.3.1.328 created 2024

References:
  Craig JW and Brady SF. Discovery of a metagenome-derived enzyme that produces branched-chain acyl-(acyl-carrier-protein)s from branched-chain alpha-keto acids. Chembiochem 12:1849-53 (2011) PMID:21714057
